Pank1: innate immunity interactions
Curated in InnateDB. Organism: Mus musculus.

- Pank1 interacts with Tal1 (physical association; Pank1 dna). chromatin immunoprecipitation assay, hematopoietic progenitor cell, hematopoietic cell line, PMID 19346495